MNXR178970: TRANS-RXNAVI-26732.ce.brachyexp.CPD-3683_CPD-3683

Reaction: H(+) (MNXM1) [side 1] + ADP (MNXM40333) [side 1] + 2-amino-2-deoxy-D-mannopyranose (MNXM48556) [side 1] + phosphate (MNXM9) [side 1] = ATP (MNXM3) [side 1] + 2-amino-2-deoxy-D-mannopyranose (MNXM48556) [side 2] + H2O (WATER) [side 1]
Mass and charge balanced. Transport between compartments.
Compounds:
- H(+) (MNXM1; mnx:PROTON), H, charge 1, SMILES [H+]
- ADP (MNXM40333; chebi:456216), C10H12N5O10P2, charge -3, SMILES NC1=NC=NC2=C1N=CN2[C@@H]1O[C@H](COP(=O)([O-])OP(=O)([O-])[O-])[C@@H](O)[C@H]1O
- 2-amino-2-deoxy-D-mannopyranose (MNXM48556; chebi:62325), C6H13NO5, charge 0, SMILES N[C@@H]1C(O)O[C@H](CO)[C@@H](O)[C@@H]1O
- phosphate (MNXM9; chebi:43474), HO4P, charge -2, SMILES [H]OP(=O)([O-])[O-]
- ATP (MNXM3; chebi:30616), C10H12N5O13P3, charge -4, SMILES NC1=NC=NC2=C1N=CN2[C@@H]1O[C@H](COP(=O)([O-])OP(=O)([O-])OP(=O)([O-])[O-])[C@@H](O)[C@H]1O
- H2O (WATER; mnx:WATER), H2O, charge 0, SMILES [H]O[H]

The same reaction in each source database:
- ModelSEED rxn29750 (TRANS-RXNAVI-26732.ce.brachyexp.CPD-3683_CPD-3683): H2O [inside] + ATP [inside] + D-Mannosamine [outside] = ADP [inside] + Phosphate [inside] + H+ [inside] + D-Mannosamine [inside]
